Complex: Classical and lectin pathway C3 convertase complex C4b2a-B
Organism: Homo sapiens
Complex Portal accession: CPX-6156
Also called: Classical and lectin pathway C3 convertase complex C4b2b; Classical and lectin pathway C3 convertase complex C4bC2b-B; Classical and lectin pathway C3 convertase complex C4b2b-B; Classical and lectin pathway C3 convertase complex C4bC2b; Classical and lectin pathway C3 convertase complex C4bC2a
Assembly: Heterotetramer

A serine-type endopeptidase complex of the classical and lectin pathway of complement activation of the innate immune system. Cleaves Complement C3 precurser (P01024) into anaphylatoxin C3A (P01024-PRO_0000005910) and nascent convertase core-component C3b (CPX-973). Components are cleaved by the C1s component of Complement C1 complex (CPX-1920) of the classical pathway or lectins of the lectin pathway. Occurs in the fluid-phase and binds to pathogen cells via its reactive thioester moiety. If bound to another C4b molecule it can also act as C5 convertase by cleaving Complement C5 precurser (P01031) into anaphylatoxin C5A (P01031-PRO_0000005988) and C5b (P01031-PRO_0000005985, P01031-PRO_0000005989) but with low efficiency. Acts as an opsonin and interacts with glycoproteins and carbohydrates on pathogenic or apoptotic target cell surfaces through its reactive thioester moiety. Opsonization of target cells leads to enhanced phagocytosis, lysis of target cells via membrane attack complex assembly, clearance of antibody-antigen complexes and up-regulation of the adaptive response.

Properties: Complement precursor C4-B (P0C0L5) is cleaved by the C1s component of Complement C1 (CPX-1920) or MASP2 (O00187) of lectin complexes into the anaphylatoxin C4a (P0C0L5-PRO_0000042702) and the alpha, beta and gamma chains that form subunit C4b. C4b rapidly attaches to the pathogen surface via a reactive thioester bond. Complement precursor C2 (P06681) then binds to the C4b fragment and is also cleaved by C1s or MASP2 to form the C3 convertase.

Gene Ontology: serine-type endopeptidase activity (GO:0004252); complement activation (GO:0006956); extrinsic component of plasma membrane (GO:0019897); positive regulation of immune response (GO:0050778); positive regulation of opsonization (GO:1903028); classical-complement-pathway C3/C5 convertase complex (GO:0005601)

Components:
- C2 processed chain (Complement C2, UniProt P06681-PRO_0000027612), 1 copy
- C4B processed chain (Complement C4-B, UniProt P0C0L5-PRO_0000042699), 1 copy
- C4B processed chain (Complement C4-B, UniProt P0C0L5-PRO_0000042703), 1 copy
- C4B processed chain (Complement C4-B, UniProt P0C0L5-PRO_0000042706), 1 copy

Disease: Immunodeficiency due to an early component of complement deficiency [MONDO:0015699]: a primary immunodeficiency due to a deficiency in either complement components C1q, C1r, C1s, C2 or C4 characterized by increased susceptibility to bacterial infections, particularly with encapsulated bacteria, and increased risk for autoimmune disease. Most commonly, these include systemic lupus erythematosus (SLE), SLE-like disease, Henoch-Schonlein purpura, polymyositis and arthralgia. Disease severity is variable and dependent on the complement affected.; Age-related macular degeneration [EFO:0001365]: age-related loss of vision in the central portion of the retina (macula), secondary to retinal degeneration.; Systemic lupus erythematosus [MONDO:0007915]: an autoimmune multi-organ disease typically associated with vasculopathy and autoantibody production. Most patients have antinuclear antibodies (ANA). The presence of anti-dsDNA or anti-Smith antibodies are highly-specific.
EC: 3.4.21.43
Evidence: biological system reconstruction evidence based on inference from background scientific knowledge used in manual assertion (ECO:0005547)
References: PMID 19783065, PMID 2898251, PMID 19302245, PMID 12440962, PMID 6906228, PMID 26489954, PMID 12878586